TINF2: innate immunity interactions
Curated in InnateDB. Organism: Homo sapiens.

TRIP6 interacts with TINF2 (physical association). coimmunoprecipitation, fibrosarcoma cell line, PMID 20634563